dihydrolipoic acid
Mus musculus, Comparative Toxicogenomics Database, MeSH C015144

Dihydrolipoic acid results in increased activity of protein:
- Casp3, Casp9 (PMID 21462292)
- Nqo1 (PMID 18838692)

Dihydrolipoic acid results in increased expression of mRNA:
- Cdkn1a, Trp53 (PMID 21462292)

Interactions in context:
- 2-phenyl-4,4,5,5-tetramethylimidazoline-1-oxyl-3-oxide inhibits the reaction [dihydrolipoic acid results in increased activity of CASP3 protein] (PMID 21462292)
- 2-phenyl-4,4,5,5-tetramethylimidazoline-1-oxyl-3-oxide inhibits the reaction [dihydrolipoic acid results in increased activity of CASP9 protein] (PMID 21462292)
- 2-phenyl-4,4,5,5-tetramethylimidazoline-1-oxyl-3-oxide inhibits the reaction [dihydrolipoic acid results in increased expression of CDKN1A mRNA] (PMID 21462292)
- Acetylcysteine inhibits the reaction [dihydrolipoic acid results in increased expression of CDKN1A mRNA] (PMID 21462292)
- dihydrolipoic acid inhibits the reaction [NGF protein results in increased expression of MAP2 protein] (PMID 21462292)
- dihydrolipoic acid inhibits the reaction [Lipopolysaccharides results in increased activity of NOS2 protein] (PMID 18838692)
- 2-phenyl-4,4,5,5-tetramethylimidazoline-1-oxyl-3-oxide inhibits the reaction [dihydrolipoic acid results in increased expression of TRP53 mRNA] (PMID 21462292)
- Acetylcysteine inhibits the reaction [dihydrolipoic acid results in increased expression of TRP53 mRNA] (PMID 21462292)
